Type: synthetic organic

Targets:
CCR4 [CCR4] (antagonist; pIC50 7.8; human; PMID 28947948)
CCR4 [Ccr4] (antagonist; pIC50 8.0; mouse; PMID 28947948)
CCR4 (antagonist; pIC50 7.6; dog; PMID 28947948)
CCR4 [Ccr4] (antagonist; pIC50 8.0; rat; PMID 28947948)

Ligand: AZD2098